Kinetic measurements of one enzymatic reaction
Homo sapiens: thrombin (EC 3.4.21.5), F2 (P00734). Source: Roles of low specificity and cofactor interaction sites on thrombin during factor XIII activation. Competition for cofactor sites on thrombin determines its fate (PMID 12794066).
  forward direction
  forward direction; activated by Fibrinogen
  values for wildtype, pH 8.3, 22.0 °C: kcat/Km(Coagulation Factor XIII) 1.8e+05 M^-1 s^-1, kcat/Km(Coagulation Factor XIII) 2.29e+06 M^-1 s^-1, kcat/Km(Coagulation Factor XIII) 2.84e+06 M^-1 s^-1, kcat/Km(Coagulation Factor XIII) 3.3e+05 M^-1 s^-1
  values for mutant R178/R180/D183, pH 8.3, 22.0 °C: kcat/Km(Coagulation Factor XIII) 8e+04 M^-1 s^-1, kcat/Km(Coagulation Factor XIII) 3e+04 M^-1 s^-1
  values for mutant W50, pH 8.3, 22.0 °C: kcat/Km(Coagulation Factor XIII) 6e+04 M^-1 s^-1, kcat/Km(Coagulation Factor XIII) 4e+04 M^-1 s^-1
  values for mutant E229, pH 8.3, 22.0 °C: kcat/Km(Coagulation Factor XIII) 2e+04 M^-1 s^-1, kcat/Km(Coagulation Factor XIII) 1e+04 M^-1 s^-1
  values for mutant R233, pH 8.3, 22.0 °C: kcat/Km(Coagulation Factor XIII) 1.1e+04 M^-1 s^-1, kcat/Km(Coagulation Factor XIII) 1.8e+04 M^-1 s^-1
  values for mutant N74A, pH 8.3, 22.0 °C: kcat/Km(Coagulation Factor XIII) 1.49e+06 M^-1 s^-1, kcat/Km(Coagulation Factor XIII) 9.4e+05 M^-1 s^-1
  values for mutant H66A, pH 8.3, 22.0 °C: kcat/Km(Coagulation Factor XIII) 5.8e+05 M^-1 s^-1, kcat/Km(Coagulation Factor XIII) 3.3e+05 M^-1 s^-1
  values for mutant Y71A, pH 8.3, 22.0 °C: kcat/Km(Coagulation Factor XIII) 3.8e+04 M^-1 s^-1, kcat/Km(Coagulation Factor XIII) 1.1e+05 M^-1 s^-1
  values for wildtype, pH 8.3, 37.0 °C: kcat/Km(Coagulation Factor XIII) 1.8e+06 M^-1 s^-1, kcat/Km(Coagulation Factor XIII) 3.3e+06 M^-1 s^-1, kcat/Km(Coagulation Factor XIII) 3e+05 M^-1 s^-1, kcat/Km(Coagulation Factor XIII) 1e+05 M^-1 s^-1

Reaction: H2O + Coagulation Factor XIII <-> Peptide + Coagulation Factor XIIIa (SABIO-RK)
MetaNetX Reaction: MNXR133141